Organism: Homo sapiens

Regulation collected from pathway and interaction resources:
- Binding partners, no direction known: BRIX1 [HINT, SPIKE; PMID 17353931, 33961781]; DDX21 [HINT, SPIKE; PMID 17353931, 33961781]; DDX27 [HINT, SPIKE; PMID 17353931, 33961781]; EBNA1BP2 [HINT, SPIKE; PMID 17353931, 33961781]; EIF2AK2 [HINT, InnateDB; PMID 21903422, 32707033]; FBL [HINT, IntAct; PMID 17353931, 29568061]; GNL2 [HINT, SPIKE; PMID 17353931, 33961781]; GTPBP4 [HINT, IntAct, SPIKE; PMID 17353931, 33961781]; KPNA1 [HINT, SPIKE; PMID 17353931, 33961781]; MYBBP1A [HINT, SPIKE; PMID 17353931, 33961781]; NPM1 [HINT, SPIKE; PMID 17353931, 35271311]; PRKRA [HINT, IntAct; PMID 33961781, 21516116, 25416956, 31515488]; RPL18A [HINT, SPIKE; PMID 17353931, 33961781]; RPS3A [HINT, SPIKE; PMID 17353931, 33961781]; SDCBP2 [HuRI, IntAct; PMID 25416956, 31515488, 32296183]; ZBTB16 [HPRD, SPIKE; PMID 16169070]; ZHX1 [HPRD, SPIKE; PMID 16169070]

Intercellular roles and location: intracellular

Target: LYAR
Identifier: Q9NX58
Protein name: Cell growth-regulating nucleolar protein